pentanoyl-CoA (Homo sapiens): relations recorded in Recon X
Pathway Commons derived these pairs by rule from the database's reactions. Any PMIDs belong to those reactions, and may not test the pair.

pentanoyl-CoA is produced from FAD; coenzyme A(4-).
pentanoyl-CoA is used to produce acetyl-CoA(4-); propionyl-CoA(4-).
pentanoyl-CoA reacts with FAD; coenzyme A(4-).